# malonyl-CoA:caffeoyl-CoA malonyltransferase (cyclizing)
KEGG reaction R07988

Equation
Caffeoyl-CoA + 3 Malonyl-CoA <=> Eriodictyol chalcone + 4 CoA + 3 CO2

Compounds
CoA (C00010, C21H36N7O16P3S)
CO2 (C00011, CO2)
Malonyl-CoA (C00083, C24H38N7O19P3S)
Caffeoyl-CoA (C00323, C30H42N7O19P3S)
Eriodictyol chalcone (C15525, C15H12O6)

Substrate-product pairs
CoA / Malonyl-CoA (RC00004)
CoA / Caffeoyl-CoA (RC00004)
Caffeoyl-CoA / Eriodictyol chalcone (RC02726)

Pathways
Flavonoid biosynthesis (map00941)
Metabolic pathways (map01100)
Biosynthesis of secondary metabolites (map01110)

Enzymes
chalcone synthase (EC 2.3.1.74)

Orthologs
chalcone synthase (CHS, K00660): Arabidopsis TT4
